Pathway figure: Lipid Pathway
Paper: Cerebrospinal fluid and serum glycosphingolipid biomarkers in canine globoid cell leukodystrophy (Krabbe Disease). Carley R. Corado, et al. Mol Cell Neurosci. ;102:103451-103451. PMC7032565, F1
Candidate Homo sapiens genes, from OCR of the figure and alias matching: GBA3, UGT8, GALC

Caption: Lipid Pathway. Galactosylceramidase (GALC) can hydrolyze the amide bonds of galactosylceramide (GalCer), dihexosylceramide (DiHexCer), and galactosylsphingosine (GalSph, psychosine). In GLD, GALC is absent and psychosine has been found to be the principle substrate that accumulates. In the current study, GalCer, DiHexCer, and glucosylceramide (GluCer) were also observed to be dysregulated in cerebrospinal fluid (CSF) in the canine model of GLD.
